One subsystem of iCHOv1_DG44, a genome-scale metabolic model of Cricetulus griseus: 14 reactions and 16 genes.
The model file names no subsystems; reactions are grouped by the subsystem or pathway that their identifiers have in BiGG, VMH, KEGG or MetaCyc, so a group may be only a fragment of its pathway.

1. Mannose 1 phosphate guanylyltransferase, EC 2.7.7.13
   GTP + H+ + D-Mannose 1-phosphate -> GDP-D-mannose + Diphosphate  (cytosol)
   Genes: Gmppb or (Gmppb and Gmppa)
   Rhea 15230, 15232; KEGG R00885; MetaNetX MNXR101375

2. D Fructose 1 phosphate D glyceraldehyde 3 phosphate lyase, EC 4.1.2.13
   D-Fructose 1-phosphate <-> Dihydroxyacetone phosphate + D-Glyceraldehyde  (cytosol)
   Genes: Aldoa or LOC103159994 or Aldob or Aldoc
   Rhea 30851, 30853; KEGG R02568; MetaNetX MNXR99460

3. Triokinase, EC 2.7.1.28
   ATP + D-Glyceraldehyde -> ADP + Glyceraldehyde 3-phosphate + H+  (cytosol)
   Genes: Tkfc
   Rhea 13942, 13943; KEGG R01059; MetaNetX MNXR104940

4. Fucose-1-phosphate guanylyltransferase, EC 2.7.7.30
   L-Fucose 1-phosphate + GTP + H+ <-> GDP-L-fucose + Diphosphate  (cytosol)
   Genes: Fpgt
   Rhea 13550, 13552; KEGG R01951; MetaNetX MNXR139952

5. GDP-L-fucose synthase, EC 1.1.1.271
   GDP-4-dehydro-6-deoxy-D-mannose + H+ + NADPH -> GDP-L-fucose + NADP+  (cytosol)
   Genes: Gfus
   Rhea 18888, 18885; KEGG R05692; MetaNetX MNXR100108

6. Glycolysis / Glyconeogenesis EC:2.7.1.1
   ITP + D-Mannose -> H+ + IDP + D-Mannose 6-phosphate  (cytosol)
   KEGG R01327; MetaNetX MNXR105328

7. Glycolysis / Glyconeogenesis EC:2.7.1.1
   DATP + D-Mannose -> DADP + H+ + D-Mannose 6-phosphate  (cytosol)
   KEGG R01330; MetaNetX MNXR105329

8. Fructose 2 6 bisphosphate 2 phosphatase, EC 3.1.3.46
   D Fructose 2 6 bisphosphate + H2O -> D-Fructose 6-phosphate + Phosphate  (cytosol)
   Genes: Pfkfb1 or Pfkfb3 or Pfkfb4 or Pfkfb2
   Rhea 17290, 17289; KEGG R02731; MetaNetX MNXR99466

9. 6 phosphofructo 2 kinase, EC 2.7.1.105
   ATP + D-Fructose 6-phosphate -> ADP + D Fructose 2 6 bisphosphate + H+  (cytosol)
   Genes: Pfkfb1 or Pfkfb3 or Pfkfb4 or Pfkfb2
   Rhea 15654, 15656; KEGG R02732; MetaNetX MNXR102508

10. D sorbitol reductase, EC 1.1.1.72, 1.1.1.19, 1.1.1.21, 1.1.1.2
   D-Glucose + H+ + NADPH -> NADP+ + D-Sorbitol  (cytosol)
   Genes: Akr1a1 or Akr1b1
   MetaNetX MNXR104286

11. D sorbitol dehydrogenase  D fructose producing, EC 1.1.1.14, 1.1.1.15
   NAD+ + D-Sorbitol -> D-Fructose + H+ + NADH  (cytosol)
   Genes: Sord
   Rhea 33032, 33033; KEGG R00875; MetaNetX MNXR104283

12. Glycolysis / Glyconeogenesis EC:2.7.1.1
   D-Fructose + ITP -> D-Fructose 6-phosphate + H+ + IDP  (cytosol)
   MetaNetX MNXR105326

13. Glycolysis / Glyconeogenesis EC:2.7.1.1
   DATP + D-Fructose -> DADP + D-Fructose 6-phosphate + H+  (cytosol)
   MetaNetX MNXR105327

14. Aldehyde Reductase, EC 1.1.1.21
   NAD+ + D-Sorbitol -> D-Glucose + H+ + NADH  (cytosol)
   MetaNetX MNXR103511

Subsystem: Fructose and mannose metabolism